MNXR136602: rll_498

Reaction: hexadecanoate + 8 FAD + ATP + 8 CoA + 8 NAD(+) = 8 NADH + 8 acetyl-CoA + 8 FADH2 + diphosphate + AMP
Not balanced or not checked.
Compounds:
- hexadecanoate (MNXM108; chebi:7896), C16H31O2, charge -1, SMILES CCCCCCCCCCCCCCCC(=O)[O-]
- FAD (MNXM1364149; chebi:57692), C27H33N9O15P2, charge 0, SMILES CC1=CC2=C(C=C1C)N(C[C@H](O)[C@H](O)[C@H](O)COP(=O)(O)OP(=O)(O)OC[C@H]1O[C@@H](N3C=NC4=C3N=CN=C4N)[C@H](O)[C@@H]1O)C1=NC(=O)NC(=O)C1=N2
- ATP (MNXM3; chebi:30616), C10H12N5O13P3, charge -4, SMILES NC1=NC=NC2=C1N=CN2[C@@H]1O[C@H](COP(=O)([O-])OP(=O)([O-])OP(=O)([O-])[O-])[C@@H](O)[C@H]1O
- CoA (MNXM727276; chebi:57287), C21H32N7O16P3S, charge -4, SMILES CC(C)(COP(=O)([O-])OP(=O)([O-])OC[C@H]1O[C@@H](N2C=NC3=C2N=CN=C3N)[C@H](O)[C@@H]1OP(=O)([O-])[O-])[C@@H](O)C(=O)NCCC(=O)NCCS
- NAD(+) (MNXM8; chebi:57540), C21H26N7O14P2, charge -1, SMILES NC(=O)C1=CC=C[N+]([C@@H]2O[C@H](COP(=O)([O-])OP(=O)([O-])OC[C@H]3O[C@@H](N4C=NC5=C4N=CN=C5N)[C@H](O)[C@@H]3O)[C@@H](O)[C@H]2O)=C1
- NADH (MNXM10; chebi:57945), C21H27N7O14P2, charge -2, SMILES NC(=O)C1=CN([C@@H]2O[C@H](COP(=O)([O-])OP(=O)([O-])OC[C@H]3O[C@@H](N4C=NC5=C4N=CN=C5N)[C@H](O)[C@@H]3O)[C@@H](O)[C@H]2O)C=CC1
- acetyl-CoA (MNXM1104266; chebi:57288), C23H34N7O17P3S, charge -4, SMILES CC(=O)SCCNC(=O)CCNC(=O)[C@H](O)C(C)(C)COP(=O)([O-])OP(=O)([O-])OC[C@H]1O[C@@H](N2C=NC3=C2N=CN=C3N)[C@H](O)[C@@H]1OP(=O)([O-])[O-]
- FADH2 (MNXM1105762; chebi:58307), C27H33N9O15P2, charge -2, SMILES CC1=CC2=C(C=C1C)N(C[C@H](O)[C@H](O)[C@H](O)COP(=O)([O-])OP(=O)([O-])OC[C@H]1O[C@@H](N3C=NC4=C3N=CN=C4N)[C@H](O)[C@@H]1O)C1=C(N2)C(=O)NC(=O)N1
- diphosphate (MNXM11; chebi:33019), HO7P2, charge -3, SMILES [H]OP(=O)([O-])OP(=O)([O-])[O-]
- AMP (MNXM728294; chebi:456215), C10H12N5O7P, charge -2, SMILES NC1=NC=NC2=C1N=CN2[C@@H]1O[C@H](COP(=O)([O-])[O-])[C@@H](O)[C@H]1O

The same reaction in each source database:
- ModelSEED rxn11305 (rll_498): ATP + 8 NAD + 8 CoA + 8 FAD + Palmitate = 8 NADH + PPi + AMP + 8 Acetyl-CoA + 8 H+ + 8 FADH2
